Text mining of the figure suggests these Homo sapiens genes: EGFR, IRS1, HEY

Caption: Amino acid signaling pathways: the dual effects of branched-chain amino acids and sulfur-containing amino acids in metabolic regulation. This dual-panel illustration demonstrates the paradoxical effects of amino acid metabolism in renal pathophysiology. Panel A (BCAAs and mTOR signaling): elevated circulating branched-chain amino acids (BCAAs: leucine, isoleucine, valine) activate the mechanistic target of rapamycin complex 1 (mTORC1), depicted as a central signaling hub. Chronic mTORC1 hyperactivation induces insulin receptor substrate-1 (IRS-1) serine phosphorylation, thereby attenuating insulin signaling and promoting insulin resistance. Simultaneously, mTORC1 suppresses autophagy, leading to cellular waste accumulation, while oxidative stress propagates podocyte injury. Inset graph: correlation between serum BCAA concentrations and estimated glomerular filtration rate (eGFR) decline. Panel B (sulfur amino acid metabolism): methionine-to-cysteine conversion bifurcates into two distinct pathways. Protective pathway: cystathionine γ-lyase (CSE) catalyzes hydrogen sulfide (H2S) production, which activates nuclear factor erythroid 2-related factor 2 (Nrf2), inducing antioxidant enzyme expression (HO-1) and conferring renoprotection. CSE expression is diminished in diabetic kidney disease (DKD). Deleterious pathway: homocysteine (Hcy) accumulation promotes endothelial dysfunction, vascular calcification, and thrombotic risk. Color coding: red/orange indicates pathological hyperactivation; cyan/blue represents protective antioxidant responses. BCAAs, branched-chain amino acids; mTORC1, mechanistic target of rapamycin complex 1; IRS-1, insulin receptor substrate-1; CSE, cystathionine γ-lyase; H2S, hydrogen sulfide; Nrf2, nuclear factor erythroid 2-related factor 2; HO-1, heme oxygenase-1; Hcy, homocysteine
Paper: Gut microbiota-liver-kidney axis in diabetic kidney disease: mechanistic insights into amino acid metabolism and nutritional intervention strategies targeting natural bioactive compounds. Li-ya Sun, et al. Front Nutr. 2026 Apr 28;13(NA). PMC13160872, F3
Pathway figure: Amino acid signaling pathways: the dual effects of branched-chain amino acids and sulfur-containing amino acids in metabolic regulation
